Nuatigenin 3beta-D-glucopyranoside
KEGG compound C04859
Also called: (20S,22S,25S)-22,25-Epoxyfurost-5-ene-3beta,26-diol 3-O-beta-D-glucoside

## Properties
* Formula: C33H52O9
* Exact mass: 592.3611
* Mol weight: 592.76

## Reactions
* UDP-glucose + Nuatigenin <=> UDP + Nuatigenin 3beta-D-glucopyranoside (R04577, EC 2.4.1.192)

## Classification
* Lipids > ST  Sterol lipids > ST01 Sterols > ST0109 Furospirostanols and derivatives
* Glycosides > O-glycosides > Saponins > Steroid

## Cross-references
* PubChem: 7414
* ChEBI: 15575
* LIPIDMAPS: LMST01090002
* J-GLOBAL: J264.622F
